Organism: Bacillus subtilis 168
Source: SubtiWiki

Genes in order:
1. rbsR (BSU_35910): transcriptional repressor (LacI family)
2. rbsK (BSU_35920): ribokinase
3. rbsD (BSU_35930): ribose ABC transporter (membrane protein)
4. rbsA (BSU_35940): ribose ABC transporter (ATP-binding protein)
5. rbsC (BSU_35950): ribose ABC transporter (permease)
6. rbsB (BSU_35960): ribose ABC transporter (binding protein)

Activated by: abrB
Repressed by: ccpA
Sigma factor: sigA

Operon: rbsR to rbsB operon
